Reaction: O2 + 1,1-Dichloro-2-(dihydroxy-4'-chlorophenyl)-2-(4'-chlorophenyl)ethylene <-> 6-Oxo-2-hydroxy-7-(4'-chlorophenyl)-3,8,8-trichloroocta-2E,4E,7E-trienoate (SABIO-RK)
Pathways: DDT degradation; Degradation of aromatic compounds; Dioxin degradation; Microbial metabolism in diverse environments
KEGG Reaction: R05256